OptFlux repository model iVS941: Reactions with no subsystem
Organism: Methanosarcina acetivorans C2A
73 reactions and 116 genes.

1. acetyl CoA C acetyltransferase
   2 Acetyl CoA -> Acetoacetyl CoA + CoA  (cytosol)
   Genes: MA_RS21100 [MA4042]

2. Hydroxymethylglutaryl CoA synthase ir
   Acetoacetyl CoA + Acetyl CoA + H2O -> CoA + H + Hydroxymethylglutaryl CoA  (cytosol)
   Genes: MA_RS21095 [MA4041]

3. Hydroxymethylglutaryl CoA reductase ir
   2 H + Hydroxymethylglutaryl CoA + 2 Nicotinamide adenine dinucleotide phosphate reduced -> CoA + R Mevalonate + 2 NADP+  (cytosol)
   Genes: hmgA [MA3073]

4. acetate CoA ligase ADP forming
   ATP + CoA + Propionate n C3 0 <-> ADP + Phosphate + Propanoyl CoA  (cytosol)
   Genes: MA_RS16560 [MA3168]

5. adenylosuccinate lyase
   N6 1 2 Dicarboxyethyl AMP -> AMP + Fumarate  (cytosol)
   Genes: purB [MA3971]

6. adenylosuccinate lyase
   S 2 [5 Amino 1 5 phospho D ribosyl imidazole 4 carboxamido]succinate -> 5 Amino 1 5 Phospho D ribosyl imidazole 4 carboxamide + Fumarate  (cytosol)
   Genes: purB [MA3971]

7. atrazine chlorohydrolase, EC 3.8.1.8
   Atrazine + H2O -> Chloride + H + Hydroxyatrazine  (cytosol)
   Genes: MA_RS06625 [MA1276]

8. carbonic anhydrase
   CO2 -> H2CO3  (extra_organism)

9. 4 carboxymuconolactone decarboxylase, EC 4.1.1.44
   2 Carboxy 2 5 dihydro 5 oxofuran 2 acetate -> 5 Oxo 4 5 dihydrofuran 2 acetate + CO2 + H  (cytosol)
   Genes: MA_RS20825 [MA3991]

10. cysteine synthase reversible
   O Acetyl L serine + Hydrogen sulfide <-> Acetate + L Cysteine + H  (cytosol)
   Genes: cysK [MA2720]

11. 6 Acetyl D glucose acetylhydrolase
   6 Acetyl D glucose + H2O <-> D Glucose + Acetate  (cytosol)
   Genes: MA_RS13695 [MA2629]

12. N Acetyl D galactosaminoglycan acetylhydrolase
   N Acetyl D galactosaminoglycan NA + H2O <-> D Galactosaminoglycan NA + Acetate  (cytosol)
   Genes: MA_RS04160 [MA0797] or MA1067 or MA_RS21815 [MA4181] or MA_RS23195 [MA4440]

13. ADP specific glucokinase
   ADP + D Glucose -> AMP + D Glucose 6 phosphate + H  (cytosol)
   Genes: MA_RS18600 [MA3562] or pfkC [MA3563]

14. dethiobiotin synthase
   ATP + CO2 + 7 8 Diaminononanoate <-> ADP + Dethiobiotin + 3 H + Phosphate  (cytosol)

15. 3 dehydroquinate dehydratase
   3 Dehydroquinate <-> 3 Dehydroshikimate + H2O  (cytosol)
   Genes: aroD [MA4593]

16. F420H2 oxidase
   2 coenzyme ferredoxin 420 2 reduced + O2 <-> 2 coenzyme ferredoxin 420 2 oxidized + 2 H2O  (cytosol)
   Genes: MA_RS17645 [MA3381] or MA_RS19505 [MA3743]

17. L glutamate 5 semialdehyde dehydratase reversible
   L Glutamate 5 semialdehyde <-> 1 Pyrroline 5 carboxylate + H + H2O  (cytosol)

18. glyceraldehyde 3 phosphate dehydrogenase NAD P phosphorylating
   Glyceraldehyde 3 phosphate + NADP+ + Phosphate <-> 3 Phospho D glyceroyl phosphate + H + Nicotinamide adenine dinucleotide phosphate reduced  (cytosol)
   Genes: MA_RS05325 [MA1018] or MA_RS17460 [MA3345]

19. glutamate dehydrogenase NADP
   2 Oxoglutarate + H + Nicotinamide adenine dinucleotide phosphate reduced + Ammonium -> L Glutamate + H2O + NADP+  (cytosol)
   Genes: MA_RS16565 [MA3169]

20. Glutamyl tRNA synthetase Gln
   ATP + L Glutamate + tRNA Gln R -> AMP + L Glutamyl tRNA Gln + Diphosphate  (cytosol)
   Genes: MA_RS03080 [MA0587]

21. tetrahydromethanopterin glutamate lyase ATP
   ATP + L Glutamate + 5 6 7 8 tetrahydromethanopterin -> ADP + H + tetrahydrosarcinapterin + Phosphate  (cytosol)
   Genes: mptN [MA3268]

22. formylmethanofuran H4SPT N formyltransferase b
   formylmethanofuran b + H + tetrahydrosarcinapterin <-> formyltetrahydrosarcinapterin + methanofuran b  (cytosol)
   Genes: fhcD [MA0010]

23. formylmethanofuran dehydrogenase b
   CO2 + 2 ferredoxin reduced 2[4Fe 4S] + H + methanofuran b <-> 2 ferredoxin oxidized 2[4Fe 4S] + formylmethanofuran b + H2O  (cytosol)
   Genes: MA_RS01630 [MA0306] or MA_RS04340 [MA0833] or (MA_RS21790 [MA4175] and MA_RS01635 [MA0307]) or MA_RS04335 [MA0832] or (MA_RS21795 [MA4176] and MA_RS01640 [MA0308]) or (MA_RS21800 [MA4177] and MA_RS01620 [MA0304] and MA_RS01625 [MA0305]) or (MA_RS21785 [MA4174] and MA_RS01645 [MA0309]) or MA_RS04345 [MA0834] or MA_RS06445 [MA1241] or MA_RS15100 [MA2878] or (MA_RS21805 [MA4178] and MA_RS15105 [MA2879] and MA_RS02000 [MA0381]) or (MA_RS24015 [MA4602] and MA_RS15095 [MA2877])

24. carbon monoxide dehydrogenase / acetyl CoA synthase 2
   Carbon monoxide CO + 2 ferredoxin oxidized 2[4Fe 4S] + H2O -> CO2 + 2 ferredoxin reduced 2[4Fe 4S] + 2 H  (cytosol)
   Genes: (MA_RS17130 [MA3283] and cooS [MA1309]) or cooS [MA3282]

25. nitrogenase
   32 ATP + 8 ferredoxin reduced 2[4Fe 4S] + 32 H2O + nitrogen -> 32 ADP + 8 ferredoxin oxidized 2[4Fe 4S] + 6 H + H2 + 2 Ammonium + 32 Phosphate  (cytosol)

26. carbon monoxide dehydrogenase
   Carbon monoxide CO + 2 ferredoxin oxidized 2[4Fe 4S] + H2O -> CO2 + 2 ferredoxin reduced 2[4Fe 4S] + 2 H  (cytosol)

27. aldehyde ferredoxin oxidoreductase
   C00071 + H2O + 2 ferredoxin oxidized 2[4Fe 4S] <-> C00174 + 2 ferredoxin reduced 2[4Fe 4S] + 2 H  (cytosol)
   Genes: MA_RS08900 [MA1714] or MA_RS15525 [MA2962] or MA_RS20810 [MA3989]

28. tetrahydromethanopterin glutamate lyase GTP
   L Glutamate + GTP + 5 6 7 8 tetrahydromethanopterin -> GDP + H + tetrahydrosarcinapterin + Phosphate  (cytosol)
   Genes: mptN [MA3268]

29. glutamate synthase F420
   2 Oxoglutarate + coenzyme ferredoxin 420 2 reduced + L Glutamine -> coenzyme ferredoxin 420 2 oxidized + 2 L Glutamate  (cytosol)
   Genes: (gltA [MA3787] and MA_RS22025 [MA4217]) or (MA_RS22030 [MA4218]) or MA_RS22035 [MA4219]

30. NAPRTase rev
   H + Nicotinate + 5 Phospho alpha D ribose 1 diphosphate <-> Nicotinate D ribonucleotide + Diphosphate  (cytosol)
   Genes: pncB [MA2533]

31. nicotinate nucleotide adenylyltransferase
   ATP + H + Nicotinate D ribonucleotide -> Deamino NAD + Diphosphate  (cytosol)
   Genes: MA_RS19440 [MA3731]

32. Nalpha beta alanyl L histidine hydrolase
   L Carnosine + H2O <-> beta Alanine + L Histidine  (cytosol)
   Genes: MA_RS13815 [MA2653]

33. ADP specific phosphofructokinase
   ADP + D Fructose 6 phosphate -> AMP + D Fructose 1 6 bisphosphate + H  (cytosol)
   Genes: MA_RS18600 [MA3562] or pfkC [MA3563]

34. 1 5 phosphoribosyl 5 [ 5 phosphoribosylamino methylideneamino imidazole 4 carboxamide isomerase irreversible
   1 5 Phosphoribosyl 5 [ 5 phosphoribosylamino methylideneamino]imidazole 4 carboxamide -> 5 [ 5 phospho 1 deoxyribulos 1 ylamino methylideneamino] 1 5 phosphoribosyl imidazole 4 carboxamide  (cytosol)
   Genes: hisA [MA0218] or MA_RS23175 [MA4435]

35. phosphoribosylpyrophosphate phosphatase, EC 3.6.1
   H2O + 5 Phospho alpha D ribose 1 diphosphate -> H + Phosphate + D Ribose 1 5 bisphosphate  (cytosol)

36. ribose 1 5 bisphosphate isomerase, EC 5.3.1.29
   D Ribose 1 5 bisphosphate -> D Ribulose 1 5 bisphosphate  (cytosol)
   Genes: MA_RS14970 [MA2851]

37. Reduced ferredoxin dinitrogen oxidoreductase ATP hydrolysing
   16 ATP + 16 H2O <-> 8 C05359 + 8 H + 16 Phosphate + 16 ADP  (cytosol)
   Genes: anfG [MA1209]

38. Ferrocytochrome c hydrogen peroxide oxidoreductase
   Hydrogen peroxide + 2 Ferrocytochrome c <-> 2 Ferricytochrome c + 2 H2O  (cytosol)
   Genes: MA_RS15245 [MA2908]

39. Cyclobutadipyrimidine in DNA pyrimidine lyase
   Cyclobutadipyrimidine NA <-> 2 Pyrimidine 5 deoxynucleotide  (cytosol)
   Genes: MA_RS21215 [MA4066]

40. Chloride hydrogen peroxide oxidoreductase
   Hydrogen peroxide + 2 Alkane HR + 2 Cl <-> 2 RCl ClR + 2 H2O  (cytosol)
   Genes: MA_RS05185 [MA0993]

41. Phosphoprotein phosphohydrolase
   Phosphoprotein NA + H2O <-> protein C2H4NO2R C2H2NOR n + Phosphate  (cytosol)
   Genes: MA_RS17005 [MA3259]

42. R 2 Hydroxy acid acceptor 2 oxidoreductase
   R Lactate + C00028 <-> Pyruvate + C00030  (cytosol)
   Genes: MA_RS00635 [MA0121] or pdxT [MA1566] or pdxS [MA1567] or tgtA [MA4419] or arcS [MA4632]

43. Deoxyribonucleotide n Deoxyribonucleotide m ligase AMP forming
   ATP + C00039 n + C00039 m <-> AMP + Diphosphate + C00039 n + m  (cytosol)
   Genes: MA_RS03810 [MA0728] or MA_RS13375 [MA2571]

44. Long chain carboxylate CoA ligase AMP forming
   ATP + Long chain carboxylate + CoA <-> AMP + Diphosphate + Acyl CoA  (cytosol)
   Genes: MA_RS05365 [MA1028] or MA_RS07380 [MA1422] or MA_RS19370 [MA3717]

45. cetyl CoA maltose O acetyltransferase
   Acetyl CoA + Maltose <-> CoA + Acetyl maltose  (cytosol)
   Genes: MA_RS02670 [MA0513]

46. 3 Hydroxy 2 methylpropanoate NAD oxidoreductase
   3 Hydroxy 2 methylpropanoate + NAD+ <-> 2 Methyl 3 oxopropanoate + Nicotinamide adenine dinucleotide reduced + H  (cytosol)
   Genes: MA_RS03230 [MA0614]

47. DPH2 quinone oxidoreductase
   Quinone NA + Nicotinamide adenine dinucleotide phosphate reduced + H <-> Semiquinone NA + NADP+  (cytosol)
   Genes: MA_RS00780 [MA0147] or MA_RS04030 [MA0771] or MA_RS04045 [MA0773]

48. Protein L glutamate O4 methyl ester acylhydrolase
   C04310 + H2O <-> Protein glutamate + Methanol  (cytosol)
   Genes: cheB [MA0015] or cheB [MA3067]

49. S Adenosyl L methionine protein L glutamate O methyltransferase
   S Adenosyl L methionine + Protein glutamate <-> S Adenosyl L homocysteine + Protein glutamate methyl ester  (cytosol)
   Genes: MA_RS00060 [MA0013] or MA_RS10360 [MA1989] or MA_RS16020 [MA3063]

50. S Adenosyl L methionine tRNA adenine N1 methyltransferase
   S Adenosyl L methionine + C00066 <-> S Adenosyl L homocysteine + tRNA containing N1 methyladenine C11H16N5O7P C5H8O6PR n C5H8O6PR n  (cytosol)
   Genes: arsM [MA3783]

51. S Adenosyl L methionine tRNA guanine N2 methyltransferase
   S Adenosyl L methionine + C00066 <-> S Adenosyl L homocysteine + tRNA containing N2 methylguanine C11H16N5O8P C5H8O6PR n C5H8O6PR n  (cytosol)
   Genes: MA_RS07550 [MA1455]

52. Lactoyl CoA hydro lyase
   S Adenosyl L methionine + DNA adenine C10H14N5O6P C5H8O5PR n C5H8O5PR n <-> S Adenosyl L homocysteine + DNA 6 methylaminopurine C11H16N5O6P C5H8O5PR n C5H8O5PR n  (cytosol)
   Genes: MA_RS10985 [MA2116] or MA_RS12530 [MA2414]

53. S Adenosyl L methionine protein L isoaspartate O methyltransferase
   S Adenosyl L methionine + Protein L isoaspartate <-> S Adenosyl L homocysteine + Protein L isoaspartate methyl ester  (cytosol)
   Genes: MA_RS02850 [MA0543] or MA_RS02855 [MA0544]

54. epoxide hydrolase
   Epoxide + H2O <-> Glycol  (cytosol)
   Genes: MA_RS23060 [MA4411]

55. Polyphosphate phosphohydrolase
   Polyphosphate PHO3 n + H2O <-> C00890 1 + Phosphate  (cytosol)
   Genes: MA_RS00425 [MA0083] or MA_RS12185 [MA2351]

56. cetyl CoA chloramphenicol O3 acetyltransferase
   Acetyl CoA + Chloramphenicol <-> CoA + Chloramphenicol 3 acetate  (cytosol)
   Genes: MA_RS08845 [MA1703]

57. DP D ribosyl [dinitrogen reductase] ADPribosylhydrolase
   ADP D ribosyl + H2O <-> [Dinitrogen reductase] + ADP D ribose  (cytosol)
   Genes: MA_RS21620 [MA4144]

58. beta Lactamhydrolase
   beta Lactam NA + H2O <-> Substituted beta amino acid NA  (cytosol)
   Genes: MA_RS06975 [MA1345]

59. Dolichyl diphosphooligosaccharide protein L asparagine
   Dolichyl diphosphooligosaccharide C36H63N2O17P2R C5H8 n + Protein asparagine <-> Dolichyl diphosphate C20H38O7P2 C5H8 n + Glycoprotein with the oligosaccharide chain attached by N glycosyl  (cytosol)
   Genes: MA_RS06100 [MA1172]

60. minoacyl tRNA aminoacylhydrolase
   N Substituted aminoacyl tRNA C13H18NO12PR4 C5H8O6PR n + H2O <-> N Substituted amino acid + C00066  (cytosol)
   Genes: pth2 [MA3269]

61. tRNA phosphate nucleotidyltransferase
   C00066 + Phosphate <-> C00066 1 + NDP  (cytosol)
   Genes: rrp42 [MA1776]

62. Peptidylproline cis trans isomerase
   Peptidylproline omega=180 <-> Peptidylproline omega=0  (cytosol)
   Genes: MA_RS08610 [MA1661] or MA_RS14750 [MA2813] or MA_RS16410 [MA3136] or MA_RS16415 [MA3137] or MA_RS16420 [MA3138]

63. DNA 6 O methylguanine protein L cysteine S methyltransferase
   DNA containing 6 O methylguanine C11H16N5O7P C5H8O5PR n C5H8O5PR n + Protein L cysteine <-> Protein S methyl L cysteine + DNA containing guanine C10H14N5O7P C5H8O5PR n C5H8O5PR n  (cytosol)
   Genes: MA_RS22575 [MA4322]

64. UDPgalactose N acetyl beta D glucosaminylglycopeptide
   UDPgalactose + N Acetyl beta D glucosaminyl glycopeptide <-> UDP + beta D Galactosyl 1 4 N acetyl beta D glucosaminylglycopeptide  (cytosol)
   Genes: pssE [MA2172]

65. Formate acetyltransferase glycine
   S Adenosyl L methionine + Dihydroflavodoxin NA + [Formate C acetyltransferase] glycine <-> 5 Deoxyadenosine + L Methionine + Flavodoxin semiquinone NA + [Formate C acetyltransferase] glycin 2 yl radical  (cytosol)
   Genes: MA_RS12510 [MA2410]

66. Spermidine eIF5A lysine 4 aminobutyltransferase
   [eIF5A precursor] lysine + Spermidine <-> [eIF5A precursor] deoxyhypusine + 1 3 Diaminopropane  (cytosol)
   Genes: MA_RS05040 [MA0968] or MA_RS15775 [MA3013]

67. reduced riboflavin NADP oxidoreductase
   Reduced riboflavin + NADP+ <-> Riboflavin + Nicotinamide adenine dinucleotide phosphate reduced + H  (cytosol)
   Genes: MA_RS19490 [MA3740]

68. rubredoxin superoxide oxidoreductase
   Reduced rubredoxin NA + Superoxide anion + 2 H <-> Oxidized rubredoxin NA + Hydrogen peroxide  (cytosol)
   Genes: MA_RS19480 [MA3737]

69. glutharedoxin arsenate oxidoreductase
   Arsenate ion + Glutaredoxin NA <-> Arsenite + Glutaredoxin disulfide NA  (cytosol)
   Genes: MA_RS16240 [MA3103]

70. thiol containing reductant hydroperoxide oxidoreductase
   2 Aryl thiol HSR + ROOH <-> Oxidized thiol containing reductant + H2O + ROH HOR  (cytosol)
   Genes: MA_RS21230 [MA4068] or MA_RS21410 [MA4103]

71. L lysine tRNAPyl ligase AMP forming
   ATP + L Lysine + tRNA Pyl C10H17O10PR2 C5H8O6PR n <-> AMP + Diphosphate + L Lysyl tRNA Pyl C16H29N2O11PR2 C5H8O6PR n  (cytosol)
   Genes: pylS [MA0155]

72. threonine phosphate synthase
   ATP + L Threonine -> ADP + H + L Threonine O 3 phosphate  (cytosol)

73. thiamine phosphate kinase
   ATP + Thiamin monophosphate <-> ADP + Thiamine diphosphate  (cytosol)
   Genes: thiL [MA0069] or MA_RS21890 [MA4193]

Genes: MA_RS21100, MA_RS16560, purB, MA_RS06625, MA_RS20825, MA_RS17130, cooS, cysK, aroD, MA_RS17645, MA_RS19505, MA_RS01630, MA_RS04340, MA_RS21790, MA_RS01635, MA_RS04335, MA_RS21795, MA_RS01640, MA_RS21800, MA_RS01620, MA_RS01625, MA_RS21785, MA_RS01645, MA_RS04345, MA_RS06445, MA_RS15100, MA_RS21805, MA_RS15105, MA_RS02000, MA_RS24015, MA_RS15095, fhcD, MA_RS05325, MA_RS17460, MA_RS18600, pfkC, MA_RS16565, gltA, MA_RS22025, MA_RS22030, MA_RS22035, MA_RS03080, mptN, hmgA, MA_RS21095, pncB, MA_RS13815, MA_RS19440, hisA, MA_RS23175, anfG, MA_RS15245, MA_RS21215, MA_RS05185, MA_RS17005, MA_RS00635, pdxT, pdxS, tgtA, arcS, MA_RS13695, MA_RS03810, MA_RS13375, MA_RS05365, MA_RS07380, MA_RS19370, arsM, MA_RS07550, MA_RS02670, MA_RS03230, MA_RS00780, MA_RS04030, MA_RS04045, MA_RS00060, MA_RS10360, MA_RS16020, cheB, MA_RS23060, MA_RS10985, MA_RS12530, MA_RS00425, MA_RS12185, MA_RS08845, MA_RS21620, MA_RS06975, MA_RS04160, MA1067, MA_RS21815, MA_RS23195, MA_RS02850, MA_RS02855, MA_RS06100, pth2, MA_RS08610, MA_RS14750, MA_RS16410, MA_RS16415, MA_RS16420, MA_RS22575, pssE, MA_RS12510, MA_RS05040, MA_RS15775, MA_RS19490, MA_RS19480, MA_RS16240, MA_RS08900, MA_RS15525, MA_RS20810, MA_RS21230, MA_RS21410, rrp42, pylS, MA_RS14970, thiL, MA_RS21890